Possible Homo sapiens genes, matched automatically to the figure's text: GSK3B, SOX2, LEF1

Caption: The Wnt/β-catenin pathway controls the proliferative and molecular patterning of the snake dental lamina allowing the ordered emergence of tooth germs. In control cultures, Wnt/β-catenin signalling via Lef1 is concentrated at the successional lamina (tip of the dental lamina). This region proliferates and elongates, regulating organized emergence of the tooth germs. In GSK3β inhibitor treatment Lef1 expression is expanded and proliferation increases in the rest of the dental lamina, which becomes wider and shorter. The dental lamina becomes odontogenic and ectopic tooth germs and epithelial projections appear.
Paper: Organized Emergence of Multiple-Generations of Teeth in Snakes Is Dysregulated by Activation of Wnt/Beta-Catenin Signalling. Marcia Gaete, et al. PLoS One. 2013;8(9):e74484. PMC3760860, F6
Pathway figure: Organized Emergence of Multiple-Generations of Teeth in Snakes Is Dysregulated by Activation of Wnt/Beta-Catenin Signalling
